HAT1: innate immunity interactions
Curated in InnateDB. Organism: Homo sapiens.

- HAT1 interacts with Stat3 (physical association). pull down, epithelial cell, embryonic kidney cell line, PMID 24013128